MNXR183766: beta-amyrin 11-oxidase

Reaction: beta-amyrin + 2 Reduced flavin + 2 O2 = 11-oxo-beta-amyrin + 2 Flavin + 3 H2O
Not balanced or not checked.
EC numbers: 1.14.14.152 (beta-amyrin 11-oxidase)

The same reaction in each source database:
- ModelSEED rxn40953: 2 O2 + beta-Amyrin + 2 Reduced flavin = 3 H2O + 2 H+ + 2 Flavin + 11-Oxo-beta-amyrin
